# 2-dehydro-3-deoxy-D-arabino-heptonate 7-phosphate phosphate-lyase (cyclyzing)
KEGG reaction R03083

Equation
2-Dehydro-3-deoxy-D-arabino-heptonate 7-phosphate <=> 3-Dehydroquinate + Orthophosphate

Compounds
  Orthophosphate (C00009, H3PO4)
  3-Dehydroquinate (C00944, C7H10O6)
  2-Dehydro-3-deoxy-D-arabino-heptonate 7-phosphate (C04691, C7H13O10P)

Substrate-product pairs
  3-Dehydroquinate / 2-Dehydro-3-deoxy-D-arabino-heptonate 7-phosphate (RC00847)

Pathways
  Phenylalanine, tyrosine and tryptophan biosynthesis (map00400)
  Metabolic pathways (map01100)
  Biosynthesis of secondary metabolites (map01110)
  Biosynthesis of amino acids (map01230)

Modules
  Shikimate pathway, phosphoenolpyruvate + erythrose-4P => chorismate (M00022)

Enzymes
  4.6.1.4 Transferred to (EC 4.2.3.4)

Orthologs
  3-dehydroquinate synthase (aroB, K01735): Arabidopsis AT5G66120; E. coli aroB
  shikimate kinase / 3-dehydroquinate synthase (aroKB, K13829)
  pentafunctional AROM polypeptide (ARO1, K13830): budding yeast ARO1

Comment
  multi-step reaction

Cross-references
  RHEA: 21971
